Ascorbate + Oxygen + H2O <=> Threonate + Oxalate
KEGG reaction R00646

[Equation]
Ascorbate + Oxygen + H2O <=> Threonate + Oxalate

[Compounds]
  H2O (C00001, H2O)
  Oxygen (C00007, O2)
  Ascorbate (C00072, C6H8O6)
  Oxalate (C00209, C2H2O4)
  Threonate (C01620, C4H8O5)

[Substrate-product pairs]
  Ascorbate / Oxalate (RC00344)
  Ascorbate / Threonate (RC00345)

[Pathways]
  Ascorbate and aldarate metabolism (map00053)
  Metabolic pathways (map01100)

[Comment]
  enzyme not yet characterized
